Data on one enzyme class from the literature (BRENDA)
Reaction: 2 S-adenosyl-L-methionine + squalene = 2 S-adenosyl-L-homocysteine + 3,22-dimethyl-1,2,23,24-tetradehydro-2,3,22,23-tetrahydrosqualene

Natural substrates and products:
- 2 S-adenosyl-L-methionine + squalene => 2 S-adenosyl-L-homocysteine + 3,22-dimethyl-1,2,23,24-tetradehydro-2,3,22,23-tetrahydrosqualene (overall reaction); Botryococcus braunii, Botryococcus braunii race B [Niehaus 2012]
- S-adenosyl-L-methionine + 3-methyl-1,2-didehydro-2,3-dihydrosqualene -> S-adenosyl-L-homocysteine + 3,22-dimethyl-1,2,23,24-tetradehydro-2,3,22,23-tetrahydrosqualene; Botryococcus braunii [Niehaus 2012]
- S-adenosyl-L-methionine + squalene -> S-adenosyl-L-homocysteine + 3-methyl-1,2-didehydro-2,3-dihydrosqualene; Botryococcus braunii [Niehaus 2012]

Substrates and products:
- mono- and dimethylated products with terminal carbon C-3 as the atomic acceptor sites for the methyl additions to squalene, NMR analysis, overview TMT-1 and TMT-2 show only low activity with C30 botryococcene; Botryococcus braunii, Botryococcus braunii race B [Niehaus 2012]

Cofactors:
- S-adenosyl-L-methionine; Botryococcus braunii [Niehaus 2012]

KM:
- Michaelis-Menten enzyme kinetics for TMT-1 and TMT-2; Botryococcus braunii [Niehaus 2012]

Specific activity:
- 143.7 µmol/min/mg (recombinant TMT-2, pH 7.5, 37°C); Botryococcus braunii [Niehaus 2012]
- 8.56 µmol/min/mg (recombinant TMT-1, pH 7.5, 37°C); Botryococcus braunii [Niehaus 2012]

Function:
- metabolism (TMT-1 and TMT-2 exhibit preference for squalene as the methyl acceptor substrate); Botryococcus braunii [Niehaus 2012]

Localisation:
- membrane; Botryococcus braunii [Niehaus 2012]

pH optimum:
- 7.5 (assay at); Botryococcus braunii [Niehaus 2012]

Temperature optimum:
- 37 °C (assay at); Botryococcus braunii [Niehaus 2012]

Cloning:
- overexpression of TMT-1 and TMT-2 in Saccharomyces cerevisiae microsomes leading to mono- and dimethylated products, co-expression of various TMT and SMT-like genes in Saccharomyces cerevisiae strain TN-7; Botryococcus braunii [Niehaus 2012]

Enzyme: EC 2.1.1.262: squalene methyltransferase.
Class: Transferases > Transferring one-carbon groups > Methyltransferases
Synonyms: TMT-1, TMT-2, triterpene methyltransferase
MetaCyc pathways: botryococcenes and methylated squalene biosynthesis
Protein:
- Botryococcus braunii, Botryococcus braunii race B [Niehaus 2012]
Names used:
- triterpene methyltransferase; Botryococcus braunii [Niehaus 2012]

References:
[Niehaus 2012] Niehaus, T.D.; Kinison, S.; Okada, S.; Yeo, Y.S.; Bell, S.A.; Cui, P.; Devarenne, T.P.; Chappell, J. Functional identification of triterpene methyltransferases from Botryococcus braunii race B (2012), J. Biol. Chem., 287, 8163-8173.